One subsystem of Richards2016 - Genome-scale metabolic reconstruction of Methanococcus maripaludis (iMR539) (BioModels BIOMD0000001099), a genome-scale metabolic model of Methanococcus maripaludis: 45 reactions and 71 genes.

1. Orthophosphate-ABC transport, EC 3.6.3.27, 3.A.1.7.-, 7.3.2.1
   H2O [cytosol] + ATP [cytosol] + Phosphate [extracellular] -> H+ [cytosol] + 2 Phosphate [cytosol] + ADP [cytosol]
   Genes: MMP1098 and (MMP0345 or MMP1095) and MMP1097 and MMP1096 and MMP1099

2. potassium transport out via proton antiport, EC 2.A.37.-.-
   H+ [extracellular] + K+ [cytosol] <-> H+ [cytosol] + K+ [extracellular]
   Genes: MMP0027 or MMP0484 or MMP1430 or MMP1599

3. Nitrate-ABC transport, EC 3.6.3.26, 7.3.2.e
   H2O [cytosol] + ATP [cytosol] + Nitrate [extracellular] -> H+ [cytosol] + Phosphate [cytosol] + ADP [cytosol] + Nitrate [cytosol]
   Genes: MMP1260 or MMP1197 or MMP1198

4. Na+:proline symport
   Na+ [extracellular] + L-Proline [extracellular] <-> Na+ [cytosol] + L-Proline [cytosol]
   Genes: (MMP1700 or MMP0220) or MMP0221

5. L-Proline-ABC transport, EC 3.6.3.22
   H2O [cytosol] + ATP [cytosol] + L-Proline [extracellular] -> H+ [cytosol] + Phosphate [cytosol] + ADP [cytosol] + L-Proline [cytosol]
   Genes: MMP0866 or MMP0867 or MMP0868

6. Taurine-ABC transport, EC 3.6.3.36, 3.A.1.17.-
   H2O [cytosol] + ATP [cytosol] + Taurine [extracellular] -> H+ [cytosol] + Phosphate [cytosol] + ADP [cytosol] + Taurine [cytosol]
   Genes: MMP1260 or MMP1197 or MMP1198

7. PIt8, EC 2.A.58.-.-
   Phosphate [extracellular] + 3 Na+ [extracellular] <-> Phosphate [cytosol] + 3 Na+ [cytosol]
   Genes: MMP0666

8. L-Glutamine-ABC transport, EC 3.6.3.21, 7.4.2.1
   H2O [cytosol] + ATP [cytosol] + L-Glutamine [extracellular] -> H+ [cytosol] + Phosphate [cytosol] + ADP [cytosol] + L-Glutamine [cytosol]
   Genes: MMP1224 or MMP0229 or MMP0455

9. Betaine-ABC transport, EC 3.A.1.12.-
   H2O [cytosol] + ATP [cytosol] + BET [extracellular] -> H+ [cytosol] + Phosphate [cytosol] + ADP [cytosol] + BET [cytosol]
   Genes: MMP0866 or MMP0867 or MMP0868

10. Hypoxanthine ion-coupled transport
   H+ [extracellular] + HYXN [extracellular] <-> H+ [cytosol] + HYXN [cytosol]
   Genes: MMP0681 or MMP0689

11. iron (II) transport via ABC system
   H2O [cytosol] + ATP [cytosol] + Fe2+ [extracellular] -> H+ [cytosol] + Phosphate [cytosol] + ADP [cytosol] + Fe2+ [cytosol]
   Genes: MMP0630

12. chlorideion transport out via diffusion
   Cl- [extracellular] <-> Cl- [cytosol]

13. formate transport in via proton symport
   H+ [extracellular] + Formate [extracellular] <-> H+ [cytosol] + Formate [cytosol]
   Genes: MMP1301

14. cytosine transport in via proton symport
   H+ [extracellular] + Cytosine [extracellular] <-> H+ [cytosol] + Cytosine [cytosol]
   Genes: MMP0789

15. Proton sodium antiport
   2 H+ [cytosol] + Na+ [extracellular] <-> 2 H+ [extracellular] + Na+ [cytosol]
   Genes: MMP0100 or MMP0587 or MMP0679 or MMP0707 or MMP0864

16. Uracil ion-coupled transport, EC 2.A.40.-.-
   H+ [extracellular] + Uracil [extracellular] <-> H+ [cytosol] + Uracil [cytosol]
   Genes: MMP0681 or MMP0689

17. Thiamin-ABC transport, EC 7.6.2.p
   H2O [cytosol] + ATP [cytosol] + Thiamin [extracellular] -> H+ [cytosol] + Phosphate [cytosol] + ADP [cytosol] + Thiamin [cytosol]
   Genes: MMP0110 or MMP1518

18. Urea transport via facilitate diffusion
   Urea [extracellular] <-> Urea [cytosol]

19. Fe3+-ABC transport, EC 3.6.3.30, 7.2.2.e
   H2O [cytosol] + ATP [cytosol] + fe3 [extracellular] -> H+ [cytosol] + Phosphate [cytosol] + ADP [cytosol] + fe3 [cytosol]
   Genes: (MMP0108 and MMP0109 and MMP0110) or (MMP0196 and MMP0197 and MMP0198) or (MMP1181 and MMP1182 and MMP1183)

20. H2Ot5
   H2O [cytosol] -> H2O [extracellular]

21. CO2 transport via diffusion
   CO2 [extracellular] <-> CO2 [cytosol]

22. NMN permease
   Nicotinamide ribonucleotide [extracellular] -> Nicotinamide ribonucleotide [cytosol]

23. Copper transport via ABC system
   H2O [cytosol] + ATP [cytosol] + Cu2+ [extracellular] -> H+ [cytosol] + Phosphate [cytosol] + ADP [cytosol] + Cu2+ [cytosol]
   Genes: MMP1165 or MMP1641

24. calcium efflux  via ABC system, EC 3.6.3.-, 3.6.3.8, 7.2.2.h
   H+ [cytosol] + Phosphate [cytosol] + ADP [cytosol] + Ca2+ [extracellular] -> H2O [cytosol] + ATP [cytosol] + Ca2+ [cytosol]
   Genes: MMP0510 or MMP0720

25. Ammonia transport via diffusion
   NH3 [extracellular] -> NH3 [cytosol]
   Genes: MMP0068 and MMP0065

26. Acetate transport
   Acetate [extracellular] <-> Acetate [cytosol]

27. L-Alanine permease
   Na+ [extracellular] + L-Alanine [extracellular] <-> L-Alanine [cytosol] + Na+ [cytosol]
   Genes: MMP1511

28. D-Alanine permease
   Na+ [extracellular] + D-Alanine [extracellular] <-> D-Alanine [cytosol] + Na+ [cytosol]
   Genes: MMP1511

29. Nitrogen exchange, diffusion
   N2 [extracellular] <-> N2 [cytosol]

30. h2s transport (diffusion)
   H2S [extracellular] <-> H2S [cytosol]

31. Nickel-ABC transport, EC 3.6.3.24, 7.2.2.i
   H2O [cytosol] + ATP [cytosol] + Ni2+ [extracellular] -> H+ [cytosol] + Phosphate [cytosol] + ADP [cytosol] + Ni2+ [cytosol]

32. CO transporter via diffusion
   CO [cytosol] <-> CO [extracellular]

33. ATP-Dependent Molybdenum transport
   H2O [cytosol] + ATP [cytosol] + Molybdenum [extracellular] <-> H+ [cytosol] + Phosphate [cytosol] + ADP [cytosol] + Molybdenum [cytosol]
   Genes: (MMP0205 and MMP0206 and MMP0207) or (MMP0504 and MMP0505 and MMP0506) or (MMP0514 and MMP0515 and MMP0516) or (MMP1650 and MMP1651 and MMP1652)

34. Tetrasaccharide flippase
   Lipid tetrasaccharide Thr[c0] [cytosol] <-> Lipid tetrasaccharide Thr[e0] [extracellular]

35. indole-3-acetate transport via proton symport
   H+ [cytosol] + Indoleacetate [cytosol] <-> H+ [extracellular] + Indoleacetate [extracellular]

36. Hydroxyphenylacetate transport via proton symport
   H+ [extracellular] + 4-Hydroxyphenylacetate [extracellular] <-> H+ [cytosol] + 4-Hydroxyphenylacetate [cytosol]

37. Phenylacetate transport via proton symport
   H+ [extracellular] + PACT [extracellular] <-> H+ [cytosol] + PACT [cytosol]

38. calcium transport via ABC system, EC 3.6.3.-
   H2O [cytosol] + ATP [cytosol] + Ca2+ [extracellular] -> H+ [cytosol] + Phosphate [cytosol] + ADP [cytosol] + Ca2+ [cytosol]
   Genes: MMP0520 or MMP0710

39. Selenate transport
   Selenate [extracellular] <-> Selenate [cytosol]

40. Hydrogen transport via diffusion
   H2 [extracellular] <-> H2 [cytosol]

41. Methane transport via diffusion
   Methane [extracellular] <-> Methane [cytosol]

42. magnesium transport in/out via permease (no H+), EC 1.A.35.-.-
   Mg [cytosol] <-> Mg [extracellular]
   Genes: MMP0711 or MMP1108

43. magnesium transport via ABC system, EC 3.6.3.2, 7.2.2.m
   H2O [cytosol] + Mg [extracellular] + ATP [cytosol] -> H+ [cytosol] + Mg [cytosol] + Phosphate [cytosol] + ADP [cytosol]

44. cobalt transport in/out via permease (no H+)
   Co2+ [cytosol] <-> Co2+ [extracellular]
   Genes: MMP0711 or MMP1108

45. Cobalt-ABC transport
   H2O [cytosol] + ATP [cytosol] + Co2+ [extracellular] -> H+ [cytosol] + Phosphate [cytosol] + ADP [cytosol] + Co2+ [cytosol]
   Genes: (MMP0888 and MMP0886) or (MMP1482 and MMP1483 and MMP1484)

Genes: MMP0711, MMP1108, MMP1098, MMP0345, MMP1095, MMP1097, MMP1096, MMP1099, MMP0027, MMP0484, MMP1430, MMP1599, MMP1260, MMP1197, MMP1198, MMP1700, MMP0220, MMP0221, MMP0866, MMP0867, MMP0868, MMP0666, MMP1224, MMP0229, MMP0455, MMP0681, MMP0689, MMP0630, MMP1301, MMP0789, MMP0100, MMP0587, MMP0679, MMP0707, MMP0864, MMP0110, MMP1518, MMP0108, MMP0109, MMP0196, MMP0197, MMP0198, MMP1181, MMP1182, MMP1183, MMP1165, MMP1641, MMP0510, MMP0720, MMP0068, MMP0065, MMP1511, MMP0205, MMP0206, MMP0207, MMP0504, MMP0505, MMP0506, MMP0514, MMP0515, MMP0516, MMP1650, MMP1651, MMP1652, MMP0888, MMP0886, MMP1482, MMP1483, MMP1484, MMP0520, MMP0710

Subsystem: Transport